LAS2
Organism: Homo sapiens
Identifier: Q8IYD9
Protein name: Lung adenoma susceptibility protein 2

Regulation collected from pathway and interaction resources:
- AR (Androgen receptor) regulates transcription of LAS2 [HTRIdb; PMID 20610535]
- Binding partners, no direction known: CNTLN [HINT, HuRI; PMID 33961781]; MAGEA11 [HPRD, IntAct, SPIKE; PMID 16189514, 32296183, 17145710]

Intercellular roles and location: ecm, intracellular, secreted